Equation: soyasaponin III + UDP-beta-L-rhamnose = soyasaponin I + UDP + H(+)
Left side:
- soyasaponin III [soyasaponin III(1−)]: CHEBI:62911; formula C42H67O14, charge -1; SMILES CC1(C)C[C@@H](O)[C@]2(C)CC[C@]3(C)C(=CC[C@@H]4[C@@]5(C)CC[C@H](O[C@@H]6O[C@H](C(=O)[O-])[C@@H](O)[C@H](O)[C@H]6O[C@@H]6O[C@H](CO)[C@H](O)[C@H](O)[C@H]6O)[C@](C)(CO)[C@@H]5CC[C@]43C)[C@@H]2C1
- UDP-beta-L-rhamnose [UDP-β-L-rhamnose(2−)]: CHEBI:83836; formula C15H22N2O16P2, charge -2; SMILES C[C@@H]1O[C@H](OP(=O)([O-])OP(=O)([O-])OC[C@H]2O[C@@H](n3ccc(=O)[nH]c3=O)[C@H](O)[C@@H]2O)[C@H](O)[C@H](O)[C@H]1O
Right side:
- soyasaponin I [soyasaponin I(1−)]: CHEBI:62916; formula C48H77O18, charge -1; SMILES C[C@@H]1O[C@@H](O[C@H]2[C@H](O[C@H]3[C@H](O[C@H]4CC[C@@]5(C)[C@@H](CC[C@]6(C)[C@@H]5CC=C5[C@@H]7CC(C)(C)C[C@@H](O)[C@]7(C)CC[C@]56C)[C@@]4(C)CO)O[C@H](C(=O)[O-])[C@@H](O)[C@@H]3O)O[C@H](CO)[C@H](O)[C@@H]2O)[C@H](O)[C@H](O)[C@H]1O
- UDP [UDP(3−)]: CHEBI:58223; formula C9H11N2O12P2, charge -3; SMILES O=c1ccn([C@@H]2O[C@H](COP(=O)([O-])OP(=O)([O-])[O-])[C@@H](O)[C@H]2O)c(=O)[nH]1
- H(+) [hydron]: CHEBI:15378; formula H, charge 1; SMILES [H+]
Reaction SMILES (left to right): [H][C@]12C/C=C3/[C@]4([H])CC(C)(C)C[C@@H](O)[C@]4(C)CC[C@@]3(C)[C@]1(C)CC[C@]1([H])[C@]2(C)CC[C@H](O[C@@H]2O[C@H](C(=O)[O-])[C@@H](O)[C@H](O)[C@H]2O[C@@H]2O[C@H](CO)[C@H](O)[C@H](O)[C@H]2O)[C@]1(C)CO.C[C@@H]1O[C@H](OP(=O)([O-])OP(=O)([O-])OC[C@H]2O[C@@H](N3C=CC(=O)NC3=O)[C@H](O)[C@@H]2O)[C@H](O)[C@H](O)[C@H]1O>>[H][C@]12CC=C3[C@]4([H])CC(C)(C)C[C@@H](O)[C@]4(C)CC[C@@]3(C)[C@]1(C)CC[C@]1([H])[C@]2(C)CC[C@H](O[C@@H]2O[C@H](C(=O)[O-])[C@@H](O)[C@H](O)[C@H]2O[C@@H]2O[C@H](CO)[C@H](O)[C@H](O)[C@H]2O[C@@H]2O[C@@H](C)[C@H](O)[C@@H](O)[C@H]2O)[C@]1(C)CO.O=C1C=CN([C@@H]2O[C@H](COP(=O)([O-])OP(=O)([O-])[O-])[C@@H](O)[C@H]2O)C(=O)N1.[H+]
Status: approved, chemically balanced.

Enzymes curated in Swiss-Prot (1 proteins, 1 organisms):
- Glycine max (Soybean) (Glycine hispida): GmSGT3 (D4Q9Z5; experimental; PMID:20350545)

Literature: PMID:20350545

Enzyme classification: EC 2.4.1.273, soyasaponin III rhamnosyltransferase
Gene Ontology function: GO:0102241 soyasaponin III rhamnosyltransferase activity
Cross-references: MetaCyc RXN-12320; KEGG R09754
Rhea entry RHEA:31491.
